Pathway: dUMP biosynthesis
Organism: Shewanella baltica (strain OS185)

Class: Pyrimidine metabolism

Sub-pathway: dUMP from dCTP (dUTP route)
Step 1 of 2: dCTP deaminase, gene dcd (Shew185_2455), UniProt A6WP53, EC 3.5.4.13
  dCTP + H2O + H(+) = dUTP + NH4(+) [RHEA:22680]
  Evidence for the pathway: by sequence model
Step 2 of 2: Deoxyuridine 5'-triphosphate nucleotidohydrolase, gene dut (Shew185_0374), UniProt A6WIA4, EC 3.6.1.23
  dUTP + H2O = dUMP + diphosphate + H(+) [RHEA:10248]
  Cofactors: Mg(2+)
  Evidence for the pathway: by sequence model
